Relations of Homo sapiens CNGB3 in NCI Pathway Interaction Database, through Pathway Commons
The pairs below are inferred automatically from reactions and complexes. Any citations are for those, not for the pair itself.

CNGB3 catalyses a step that follows the step catalysed by AGT [PMID 1883394, 8125934, 9846481, 10677043, 11287959, 11355880 and 11 more]; PTP4A3 [PMID 1883394, 8125934, 9846481, 10677043, 11287959, 11355880 and 11 more].